MIR6815 (Homo sapiens): relations recorded in Comparative Toxicogenomics Database

MIR6815 is affected by decabromodiphenyl ether [PMID 34166751]; paracetamol [PMID 28545106].